The DUF1640 Domain-containing Protein (DUF1640) Family (TC 9.B.466)
============================================================

Transporter Classification Database family. Class 9: Incompletely Characterized Transport Systems; subclass 9.B: Putative transport proteins. 3 transport systems.

9.B.466.1.1  FMP32 protein of 207 aas with 1 C-terminal TMS.
  Example: FMP32 of Saccharomyces cerevisiae
  Substrates: protein
  Protein: FMP32 (P43557) - Protein FMP32, mitochondrial - Saccharomyces cerevisiae (strain ATCC 204508 / S288c) (Baker's yeast) - Mitochondrion

9.B.466.1.2  Fungal homolog of FMP32 of 274 aas and 1 C-terminal TMS.
  Example: FMP32 homolog in Neurospora crassa
  Substrates: protein
  Protein: NCU02504 (Q7SG61) - DUF1640 domain-containing protein - Neurospora crassa (strain ATCC 24698 / 74-OR23-1A / CBS 708.71 / DSM 1257 / FGSC 987) - 1 TMS - Membrane

9.B.466.1.3  DUF1640 domain containing protein of 282 aas with 1 C-terminal TMS.
  Example: DUF1640 protein of Thermothielavioides terrestris (Thielavia terrestris)
  Protein: G2QY98 - DUF1640 domain-containing protein - Thermothielavioides terrestris (strain ATCC 38088 / NRRL 8126) (Thielavia terrestris) - 1 TMS - Membrane